Possible Homo sapiens genes, matched automatically to the figure's text: EGFR, ERBB2, FADD, BCAR1, CASP8, PSMC3IP, BCAR3, EPSTI1, CASP3, CASP7, XIAP, BAD, CASP9
Possible Mus musculus genes, matched automatically to the figure's text: Egfr, Erbb2, Fadd, Bcar1, Casp8, Psmc3ip, Bcar3, Epsti1, Casp3, Casp7, Xiap, Bad, Casp9

Caption: The extrinsic apoptosis pathway is initiated by the ligand binding to the death receptor, forming the DISC complex and leading to the activation of the caspase signaling cascade. The overexpression of EGFR and HER2 or activation of components of their downstream signaling pathways (i.e. PI3K pathway) induce an anti-apoptotic signaling through PI3K-Akt pathway in endocrine resistant breast cancer cells. Based on our findings, we suggest that PSMC3IP and EPSTI1 may regulate the apoptotic pathway via the physical interaction mainly with the apoptosis initiator CASP8, but also with AKT1 and BCAR3. Pro-apoptotic proteins are displayed in red and anti-apoptotic in green. Candidate proteins are displayed in purple.
Paper: Breast Cancer Genes PSMC3IP and EPSTI1 Play a Role in Apoptosis Regulation. Eva Capdevila-Busquets, et al. PLoS One. 2015;10(1):e0115352. PMC4295872, F8
Pathway figure: Breast Cancer Genes PSMC3IP and EPSTI1 Play a Role in Apoptosis Regulation
